Candidate Homo sapiens genes, from OCR of the figure and alias matching: RAF1, BRAF, ELK1, ATF2, STAT1, EBP, MAPKAPK2, MAPKAPK3, MAPKAPK5

Caption: Schematic illustration of the MAPK pathway and its role in promoting tumorigenesis, proliferation and migration. The process is initiated upon the activation of receptor tyrosine kinases (RTKs) by stimuli such as growth factors, cytokines, or stress. The activation of RTKs subsequently leads to the recruitment of the adapter protein Grb2 and the guanine-nucleotide exchange factor Son of Sevenless (SOS), which convert Ras: GDP to Ras: GTP. In mammals, the MAPK pathway comprises three major modules: Extracellular signal-regulated kinase (ERK), C-Jun N-terminal kinase (JNK), and p38 MAPK. The ERK1/2 cascade is activated through the sequential phosphorylation and activation of a series of protein kinases (Raf – MEK1/MEK2 - ERK1/ERK2). RAF kinases, which serve as the MAPKKKK in the ERK1/2 pathway, consist of three members (A-Raf, B-Raf and C-Raf or Raf1). Once activated, ERK translocates to the nucleus, where it activates transcription factors, promoting tumor growth and differentiation by modulating gene expression. The JNK cascade is activated via the phosphorylation of MKK4 and MKK7, which are in turn activated by a variety of MAPKKKs (DLK, MTK1, and TAO1/2). The p38-MAPK module is primarily activated by the protein kinases MKK3 and MKK6. p38 activation extends MAPK cascades by phosphorylating MAPKAPK family members. Figure is adapted from “MAPK Signaling Pathway”, by BioRender.com (2024). Retrieved from https://app.biorender.com/biorender-templates
Paper: MAPK-targeted therapies in non-gastrointestinal stromal tumor soft tissue sarcomas: current landscape and future directions. Ouissam Al Jarroudi, et al. Front Oncol. 2025;15(NA). PMC12404982, F1
Pathway figure: The MAPK pathway and its role in promoting tumorigenesis, proliferation and migration
